RHEA:53392: phenylacetate 2-hydroxylase

Enzyme classification: EC 1.14.14.54, phenylacetate 2-hydroxylase
Equation: 2-phenylacetate + reduced [NADPH--hemoprotein reductase] + O2 = (2-hydroxyphenyl)acetate + oxidized [NADPH--hemoprotein reductase] + H2O + H(+)
Participants:
- 2-phenylacetate [phenylacetate]: CHEBI:18401; formula C8H7O2, charge -1; SMILES O=C([O-])Cc1ccccc1
- reduced [NADPH--hemoprotein reductase]: GENERIC:11964; reactive part FMNH2 (CHEBI:57618)
- O2 [dioxygen]: CHEBI:15379; formula O2, charge 0; SMILES O=O
- (2-hydroxyphenyl)acetate: CHEBI:62423; formula C8H7O3, charge -1; SMILES O=C([O-])Cc1ccccc1O
- oxidized [NADPH--hemoprotein reductase]: GENERIC:11965; reactive part FMN (CHEBI:58210)
- H2O [water]: CHEBI:15377; formula H2O, charge 0; SMILES O
- H(+) [hydron]: CHEBI:15378; formula H, charge 1; SMILES [H+]
Reaction SMILES (left to right): O=C([O-])CC1=CC=CC=C1.CC1=C(C)C=C2C(=C1)NC1=C(NC(=O)NC1=O)N2C[C@H](O)[C@H](O)[C@H](O)COP(=O)([O-])[O-].O=O>>O=C([O-])CC1=CC=CC=C1O.CC1=C(C)C=C2C(=C1)/N=C1/C(=O)[N-]C(=O)N=C1N2C[C@H](O)[C@H](O)[C@H](O)COP(=O)([O-])[O-].[H]O[H].[H+]
Status: approved, chemically balanced.
Gene Ontology function: GO:0018631 phenylacetate 2-hydroxylase activity
Cross-references: MetaCyc RXN-12489; KEGG R05487

Enzymes curated in Swiss-Prot (1 proteins, 1 organisms):
- Aspergillus nidulans (Emericella nidulans): phacA, Phenylacetate 2-hydroxylase (Q9Y7G5; experimental; PMID:10329644)

Literature: PMID:10329644
